High-throughput cluster 252
Organism: Saccharomyces cerevisiae S288C
Source: YHTP2008, clusters from affinity purification and mass spectrometry

Subunits:
1. RTT109
2. VPS75

Related known complex: Rtt109p-Vps75p complex